atrazine degradation II

4 reactions in ModelSEED biochemistry, ordered through shared intermediates.

1. R461-RXN.c (rxn20725): O2 + 2 H+ + Atrazine => H2O + Acetaldehyde + Deethylatrazine
2. R462-RXN.c (rxn20726): O2 + 2 H+ + Atrazine => H2O + Acetone + Deisopropylatrazine
3. unnamed reaction (rxn41953): O2 + Atrazine + Donor-H2 <=> H2O + Acetone + Deisopropylatrazine + Acceptor
4. unnamed reaction (rxn42386): O2 + Atrazine + Donor-H2 <=> H2O + Acetaldehyde + Deethylatrazine + Acceptor

Classes: Atrazine Degradation; s-Triazine Degredation; Aromatic Compound Degradation; Degradation/Utilization/Assimilation